Leukotriene C4
Organism: Mus musculus

Receptors in cell-cell communication lists:
- Cysltr1 (Cysteinyl leukotriene receptor 1): listed by MEBOCOST; metabolite receptor
- Cysltr2 (Cysteinyl leukotriene receptor 2): listed by MEBOCOST; metabolite receptor
- Gpr17 (Uracil nucleotide/cysteinyl leukotriene receptor): listed by MEBOCOST; metabolite receptor